ModelSEED model template for fungi. Each reaction is followed by the functional roles that bring it into a model.

D-mannose-6-phosphate <=> D-fructose-6-phosphate (rxn00559; conditional)
  requires: Mannose-6-phosphate isomerase (EC 5.3.1.8) OR Mannose-6-phosphate isomerase, class I (EC 5.3.1.8)
D-Arabinose5-phosphate <=> D-Ribulose5-phosphate (rxn01117; conditional)
  requires: Arabinose 5-phosphate isomerase (EC 5.3.1.13)
UDP-glucose + inner core oligosaccharide lipid A <=> UDP + 5 H+ + glucosyl-inner core oligosaccharide lipid A (rxn08618; conditional)
  requires: UDP-glucose:(heptosyl) LPS alpha1,3-glucosyltransferase WaaG (EC 2.4.1.-)
UDP-glucose + glucosyl-inner core oligosaccharide lipid A <=> UDP + H+ + galactosyl-glucosyl-inner core oligosaccharide lipid A (rxn08583; conditional)
  requires: Lipopolysaccharide 1,6-galactosyltransferase (EC 2.4.1.-)
UDP-glucose + galactosyl-glucosyl-inner core oligosaccharide lipid A <=> UDP + H+ + glucosyl-galactosyl-glucosyl-inner core oligosaccharide lipid A (rxn08619; conditional)
  requires: UDP-glucose:(glucosyl)lipopolysaccharide alpha-1,3-glucosyltransferase WaaO (EC 2.4.1.-)
UDP-glucose + glucosyl-galactosyl-glucosyl-inner core oligosaccharide lipid A <=> UDP + H+ + glucosyl-glucosyl-galactosyl-glucosyl-inner core oligosaccharide lipid A (rxn08620; conditional)
  requires: UDP-galactose:(galactosyl) LPS alpha1,2-galactosyltransferase WaaW (EC 2.4.1.-)
ADP-L-glycero-D-manno-heptose + glucosyl-glucosyl-galactosyl-glucosyl-inner core oligosaccharide lipid A <=> ADP + H+ + core oligosaccharide lipid A (rxn08713; conditional)
  requires: Lipopolysaccharide 1,2-N-acetylglucosaminetransferase (EC 2.4.1.56)
ATP + heptosyl-heptosyl-kdo2-lipidA <=> ADP + H+ + phospho-heptosyl-heptosyl-kdo2-lipidA (rxn08708; conditional)
  requires: Lipopolysaccharide core biosynthesis protein WaaP (EC 2.7.-.-), heptosyl-I-kinase
ADP-L-glycero-D-manno-heptose + phospho-heptosyl-heptosyl-kdo2-lipidA <=> ADP + H+ + heptosyl-phospho-heptosyl-heptosyl-kdo2-lipidA (rxn08712; conditional)
  requires: Lipopolysaccharide heptosyltransferase III (EC 2.4.1.-)
ATP + heptosyl-phospho-heptosyl-heptosyl-kdo2-lipidA <=> ADP + H+ + phospho-heptosyl-phospho-heptosyl-heptosyl-kdo2-lipidA (rxn08709; conditional)
  requires: Lipopolysaccharide core biosynthesis protein RfaY
CMP-KDO + phospho-heptosyl-phospho-heptosyl-heptosyl-kdo2-lipidA <=> CMP + H+ + kdo-phospho-heptosyl-phospho-heptosyl-heptosyl-kdo2-lipidA (rxn08954; conditional)
  requires: Lipopolysaccharide core biosynthesis protein RfaZ
kdo2-lipid a + ADP-L-glycero-D-manno-heptose <=> ADP + H+ + heptosyl-kdo2-lipidA (rxn08710; conditional)
  requires: Lipopolysaccharide heptosyltransferase I (EC 2.4.1.-)
45 UDPglucuronate + 45 UDP-N-acetyl-D-galactosamine <=> 45 UDP + 45 H+ + 45 UMP + teichuronic acid (GlcA+GalNac, 45 repeating unit) (rxn09996; conditional)
  requires: Putative teichuronic acid biosynthesis glycosyl transferase TuaH AND Teichuronic acid biosynthesis protein TuaF AND Putative teichuronic acid biosynthesis glycosyl transferase TuaC AND Putative N-acetylgalactosaminyl-diphosphoundecaprenol glucuronosyltransferase AND Teichuronic acid biosynthesis protein TuaB AND Teichuronic acid biosynthesis protein TuaE, putative secreted polysaccharide polymerase
45 ATP + 45 D-Alanine + Prenol-45n teichoic acid => 45 PPi + 45 AMP + 45 H+ + Prenol-45n teichoic acid-alanine substituted (rxn10191; conditional)
  requires: D-alanyl transfer protein DltB AND Poly(glycerophosphate chain) D-alanine transfer protein DltD AND D-alanine--poly(phosphoribitol) ligase subunit 2 (EC 6.1.1.13) AND D-alanine--poly(phosphoribitol) ligase subunit 1 (EC 6.1.1.13)
45 UDP-glucose + Prenol-45n teichoic acid <=> 45 UDP + 45 H+ + Prenol-45n teichoic acid-glucose substituted (rxn10193; conditional)
  requires: Poly(glycerol-phosphate) alpha-glucosyltransferase (EC 2.4.1.52)
H2O + 30 UDP-glucose + 30 UDP-N-acetyl-D-galactosamine <=> 30 UDP + 60 H+ + 30 UMP + tcam (rxn10197; conditional)
  requires: Minor teichoic acid biosynthesis protein GgaB OR Minor teichoic acid biosynthesis protein GgaA
UDP-glucose + 1,2-Diacyl-sn-glycerol dihexadecanoyl <=> UDP + H+ + Monoglucosyl-1,2 dipalmitoylglycerol (rxn10280; conditional)
  requires: diglucosyldiacylglycerol synthase (LTA membrane anchor synthesis)
UDP-glucose + Monoglucosyl-1,2 dipalmitoylglycerol <=> UDP + H+ + Diglucosyl-1,2 dipalmitoylglycerol (rxn10271; conditional)
  requires: diglucosyldiacylglycerol synthase (LTA membrane anchor synthesis)
UDP-glucose + 1,2-Diacyl-sn-glycerol ditetradecanoyl <=> UDP + H+ + Monoglucosyl-1,2 dimyristoylglycerol (rxn10281; conditional)
  requires: diglucosyldiacylglycerol synthase (LTA membrane anchor synthesis)
UDP-glucose + Monoglucosyl-1,2 dimyristoylglycerol <=> UDP + H+ + Diglucosyl-1,2 dimyristoylglycerol (rxn10272; conditional)
  requires: diglucosyldiacylglycerol synthase (LTA membrane anchor synthesis)
UDP-glucose + 1,2-Diacyl-sn-glycerol dioctadecanoyl <=> UDP + H+ + Monoglucosyl-1,2 distearoylglycerol (rxn10282; conditional)
  requires: diglucosyldiacylglycerol synthase (LTA membrane anchor synthesis)
UDP-glucose + Monoglucosyl-1,2 distearoylglycerol <=> UDP + H+ + Diglucosyl-1,2 distearoylglycerol (rxn10273; conditional)
  requires: diglucosyldiacylglycerol synthase (LTA membrane anchor synthesis)
UDP-glucose + 1,2-Diisoheptadecanoyl-sn-glycerol <=> UDP + H+ + Monoglucosyl-1,2 diisoheptadecanoylglycerol (rxn10283; conditional)
  requires: diglucosyldiacylglycerol synthase (LTA membrane anchor synthesis)
UDP-glucose + Monoglucosyl-1,2 diisoheptadecanoylglycerol <=> UDP + H+ + Diglucosyl-1,2 diisoheptadecanoylglycerol (rxn10274; conditional)
  requires: diglucosyldiacylglycerol synthase (LTA membrane anchor synthesis)
UDP-glucose + 1,2-Dianteisoheptadecanoyl-sn-glycerol <=> UDP + H+ + Monoglucosyl-1,2 dianteisoheptadecanoylglycerol (rxn10284; conditional)
  requires: diglucosyldiacylglycerol synthase (LTA membrane anchor synthesis)
UDP-glucose + Monoglucosyl-1,2 dianteisoheptadecanoylglycerol <=> UDP + H+ + Diglucosyl-1,2 dianteisoheptadecanoylglycerol (rxn10275; conditional)
  requires: diglucosyldiacylglycerol synthase (LTA membrane anchor synthesis)
UDP-glucose + 1,2-Diisotetradecanoyl-sn-glycerol <=> UDP + H+ + Monoglucosyl-1,2 diisotetradecanoylglycerol (rxn10285; conditional)
  requires: diglucosyldiacylglycerol synthase (LTA membrane anchor synthesis)
UDP-glucose + Monoglucosyl-1,2 diisotetradecanoylglycerol <=> UDP + H+ + Diglucosyl-1,2 diisotetradecanoylglycerol (rxn10276; conditional)
  requires: diglucosyldiacylglycerol synthase (LTA membrane anchor synthesis)
UDP-glucose + 1,2-Diisopentadecanoyl-sn-glycerol <=> UDP + H+ + Monoglucosyl-1,2 diisopentadecanoylglycerol (rxn10286; conditional)
  requires: diglucosyldiacylglycerol synthase (LTA membrane anchor synthesis)
UDP-glucose + Monoglucosyl-1,2 diisopentadecanoylglycerol <=> UDP + H+ + Diglucosyl-1,2 diisopentadecanoylglycerol (rxn10277; conditional)
  requires: diglucosyldiacylglycerol synthase (LTA membrane anchor synthesis)
UDP-glucose + 1,2-Dianteisopentadecanoyl-sn-glycerol <=> UDP + H+ + Monoglucosyl-1,2 dianteisopentadecanoylglycerol (rxn10287; conditional)
  requires: diglucosyldiacylglycerol synthase (LTA membrane anchor synthesis)
UDP-glucose + Monoglucosyl-1,2 dianteisopentadecanoylglycerol <=> UDP + H+ + Diglucosyl-1,2 dianteisopentadecanoylglycerol (rxn10278; conditional)
  requires: diglucosyldiacylglycerol synthase (LTA membrane anchor synthesis)
UDP-glucose + 1,2-Diisohexadecanoyl-sn-glycerol <=> UDP + H+ + Monoglucosyl-1,2 diisohexadecanoylglycerol (rxn10288; conditional)
  requires: diglucosyldiacylglycerol synthase (LTA membrane anchor synthesis)
UDP-glucose + Monoglucosyl-1,2 diisohexadecanoylglycerol <=> UDP + H+ + Diglucosyl-1,2 diisohexadecanoylglycerol (rxn10279; conditional)
  requires: diglucosyldiacylglycerol synthase (LTA membrane anchor synthesis)
24 UDP-glucose + Palmitoyllipoteichoic acid (n=24), linked, unsubstituted <=> 24 UDP + 24 H+ + Palmitoyllipoteichoic acid (n=24), linked, glucose substituted (rxn10298; conditional)
  requires: Poly(glycerol-phosphate) alpha-glucosyltransferase (EC 2.4.1.52)
24 UDP-glucose + Myristoyllipoteichoic acid (n=24), linked, unsubstituted <=> 24 UDP + 24 H+ + Myristoyllipoteichoic acid (n=24), linked, glucose substituted (rxn10299; conditional)
  requires: Poly(glycerol-phosphate) alpha-glucosyltransferase (EC 2.4.1.52)
24 UDP-glucose + Stearoyllipoteichoic acid (n=24), linked, unsubstituted <=> 24 UDP + 24 H+ + Stearoyllipoteichoic acid (n=24), linked, glucose substituted (rxn10300; conditional)
  requires: Poly(glycerol-phosphate) alpha-glucosyltransferase (EC 2.4.1.52)
24 UDP-glucose + Isoheptadecanoyllipoteichoic acid (n=24), linked, unsubstituted <=> 24 UDP + 24 H+ + Isoheptadecanoyllipoteichoic acid (n=24), linked, glucose substituted (rxn10301; conditional)
  requires: Poly(glycerol-phosphate) alpha-glucosyltransferase (EC 2.4.1.52)
24 UDP-glucose + Anteisoheptadecanoyllipoteichoic acid (n=24), linked, unsubstituted <=> 24 UDP + 24 H+ + Anteisoheptadecanoyllipoteichoic acid (n=24), linked, glucose substituted (rxn10302; conditional)
  requires: Poly(glycerol-phosphate) alpha-glucosyltransferase (EC 2.4.1.52)
24 UDP-glucose + Isotetradecanoyllipoteichoic acid (n=24), linked, unsubstituted <=> 24 UDP + 24 H+ + Isotetradecanoyllipoteichoic acid (n=24), linked, glucose substituted (rxn10303; conditional)
  requires: Poly(glycerol-phosphate) alpha-glucosyltransferase (EC 2.4.1.52)
24 UDP-glucose + Isopentadecanoyllipoteichoic acid (n=24), linked, unsubstituted <=> 24 UDP + 24 H+ + Isopentadecanoyllipoteichoic acid (n=24), linked, glucose substituted (rxn10304; conditional)
  requires: Poly(glycerol-phosphate) alpha-glucosyltransferase (EC 2.4.1.52)
24 UDP-glucose + Anteisopentadecanoyllipoteichoic acid (n=24), linked, unsubstituted <=> 24 UDP + 24 H+ + Anteisopentadecanoyllipoteichoic acid (n=24), linked, glucose substituted (rxn10305; conditional)
  requires: Poly(glycerol-phosphate) alpha-glucosyltransferase (EC 2.4.1.52)
24 UDP-glucose + Isohexadecanoyllipoteichoic acid (n=24), linked, unsubstituted <=> 24 UDP + 24 H+ + Isohexadecanoyllipoteichoic acid (n=24), linked, glucose substituted (rxn10306; conditional)
  requires: Poly(glycerol-phosphate) alpha-glucosyltransferase (EC 2.4.1.52)
24 ATP + 24 D-Alanine + Palmitoyllipoteichoic acid (n=24), linked, unsubstituted => 24 PPi + 24 AMP + 24 H+ + Palmitoyllipoteichoic acid (n=24), linked, D-alanine substituted (rxn10316; conditional)
  requires: Poly(glycerophosphate chain) D-alanine transfer protein DltD
24 ATP + 24 D-Alanine + Myristoyllipoteichoic acid (n=24), linked, unsubstituted => 24 PPi + 24 AMP + 26 H+ + Myristoyllipoteichoic acid (n=24), linked, D-alanine substituted (rxn10317; conditional)
  requires: Poly(glycerophosphate chain) D-alanine transfer protein DltD
24 ATP + 24 D-Alanine + Stearoyllipoteichoic acid (n=24), linked, unsubstituted => 24 PPi + 24 AMP + 24 H+ + Stearoyllipoteichoic acid (n=24), linked, D-alanine substituted (rxn10318; conditional)
  requires: Poly(glycerophosphate chain) D-alanine transfer protein DltD
24 ATP + 24 D-Alanine + Isoheptadecanoyllipoteichoic acid (n=24), linked, unsubstituted => 24 PPi + 24 AMP + 24 H+ + Isoheptadecanoyllipoteichoic acid (n=24), linked, D-alanine substituted (rxn10319; conditional)
  requires: Poly(glycerophosphate chain) D-alanine transfer protein DltD
24 ATP + 24 D-Alanine + Anteisoheptadecanoyllipoteichoic acid (n=24), linked, unsubstituted => 24 PPi + 24 AMP + 24 H+ + Anteisoheptadecanoyllipoteichoic acid (n=24), linked, D-alanine substituted (rxn10320; conditional)
  requires: Poly(glycerophosphate chain) D-alanine transfer protein DltD
24 ATP + 24 D-Alanine + Isotetradecanoyllipoteichoic acid (n=24), linked, unsubstituted => 24 PPi + 24 AMP + 24 H+ + Isotetradecanoyllipoteichoic acid (n=24), linked, D-alanine substituted (rxn10321; conditional)
  requires: Poly(glycerophosphate chain) D-alanine transfer protein DltD
24 ATP + 24 D-Alanine + Isopentadecanoyllipoteichoic acid (n=24), linked, unsubstituted => 24 PPi + 24 AMP + 24 H+ + Isopentadecanoyllipoteichoic acid (n=24), linked, D-alanine substituted (rxn10322; conditional)
  requires: Poly(glycerophosphate chain) D-alanine transfer protein DltD
24 ATP + 24 D-Alanine + Anteisopentadecanoyllipoteichoic acid (n=24), linked, unsubstituted => 24 PPi + 24 AMP + 23 H+ + Anteisopentadecanoyllipoteichoic acid (n=24), linked, D-alanine substituted (rxn10323; conditional)
  requires: Poly(glycerophosphate chain) D-alanine transfer protein DltD
24 ATP + 24 D-Alanine + Isohexadecanoyllipoteichoic acid (n=24), linked, unsubstituted => 24 PPi + 24 AMP + 24 H+ + Isohexadecanoyllipoteichoic acid (n=24), linked, D-alanine substituted (rxn10324; conditional)
  requires: Poly(glycerophosphate chain) D-alanine transfer protein DltD
H+ [outside] + Glucuronate [outside] <=> H+ [inside] + Glucuronate [inside] (rxn05574; conditional)
  requires: Hexuronate transporter
H+ [outside] + D-Galacturonate [outside] <=> H+ [inside] + D-Galacturonate [inside] (rxn05673; conditional)
  requires: Hexuronate transporter

The pathway above is Cell Wall and Capsule.